MNXR200891: reaction in the MetaNetX namespace

Reaction: sch 210971 (MNXM1129007) = (2R)-3-[(2S)-3,5-dioxo-4-[(2E,4R,6R,8E,10E,12E)-4,6,12-trimethyltetradeca-2,8,10,12-tetraenoyl]pyrrolidin-2-yl]-2-hydroxy-2-methylpropanoate (MNXM1129008)
Mass and charge balanced.
Compounds:
- sch 210971 (MNXM1129007; chebi:167911), C25H33NO6, charge -2, SMILES C/C=C(\C)[C@H]1C=C[C@H]2C[C@@H](C)C[C@@H](C)[C@@H]2[C@H]1/C([O-])=C1/C(=O)N[C@@H](C[C@@](C)(O)C(=O)[O-])C1=O
- (2R)-3-[(2S)-3,5-dioxo-4-[(2E,4R,6R,8E,10E,12E)-4,6,12-trimethyltetradeca-2,8,10,12-tetraenoyl]pyrrolidin-2-yl]-2-hydroxy-2-methylpropanoate (MNXM1129008; chebi:167912), C25H33NO6, charge -2, SMILES C/C=C(C)/C=C/C=C/C[C@@H](C)C[C@@H](C)/C=C/C(=O)[C-]1C(=O)N[C@@H](C[C@@](C)(O)C(=O)[O-])C1=O

The same reaction in each source database:
- Rhea 67320: (2R)-3-[(2S)-3,5-dioxo-4-[(2E,4R,6R,8E,10E,12E)-4,6,12-trimethyltetradeca-2,8,10,12-tetraenoyl]pyrrolidin-2-yl]-2-hydroxy-2-methylpropanoate = sch 210971
